monoacylglycerol metabolism (yeast)

Organisms with evidence: Saccharomyces cerevisiae, Saccharomyces cerevisiae S288C
Source: MetaCyc

Reaction steps:
1. 2-oleoylglycerol + H2O => glycerol + oleate + H+ (EC 3.1.1.23; RXN-15088)
   enzyme: 2-oleoylglycerol lipase [Saccharomyces cerevisiae], encoded by YJU3 (YKL094W)
2. 2-oleoylglycerol + CTP => 1-oleoyl-sn-glycerol 3-phosphate + CDP + H+ (EC 2.7.1.174; RXN-15091)
   enzyme: diacylglycerol kinase, gene not recorded
3. 2-oleoylglycerol + oleoyl-CoA => 1,2-dioleoylglycerol + coenzyme A (EC 2.3.1.22; RXN-15090)
   enzyme: acyl-CoA:monoacylglycerol acyltransferase [Saccharomyces cerevisiae], encoded by DGA1 (YOR245C)
   follows step 1
4. 1-oleoyl-sn-glycerol + H2O => glycerol + oleate + H+ (EC 3.1.1.23; RXN-15089)
   enzyme: 1-oleoylglycerol lipase [Saccharomyces cerevisiae], encoded by MGL2 (YMR210W), YJU3 (YKL094W)

Genes (3): YJU3, DGA1, MGL2

Identifier: PWY-7420
Pathway class: Fatty Acid and Lipid Biosynthesis
Linked pathways: glycerol -> glycerol degradation I; 1-oleoyl-sn-glycerol -> triacylglycerol degradation; 1,2-dioleoylglycerol -> diacylglycerol and triacylglycerol biosynthesis; 1-oleoyl-sn-glycerol 3-phosphate -> phosphatidate biosynthesis (yeast) -> phospholipid remodeling (phosphatidate, yeast)
Expected taxonomic range: Eukaryota
